Operon: abgR
Species: Escherichia coli K-12 MG1655
Database: RegulonDB 14.5
Location: 1404741-1405649, forward strand
Promoter sequences: the transcription start is the capital letter

Genes in order:
1. abgR (b1339): putative LysR-type DNA-binding transcriptional regulator AbgR

Transcription units:
- abgR; activated by CRP-cyclic-AMP; repressed by Nac; ends at a mapped terminator. Weak evidence, PMID 32571968.
